Relations of Homo sapiens RPS19BP1 in Comparative Toxicogenomics Database, through Pathway Commons
Gene-to-gene relations here were derived automatically, often by joining two papers through a shared chemical. They need not mean that one gene acts on the other.

RPS19BP1 has its state changed by AQP7 [PMID 11972053, 32406909]; AQP9 [PMID 11972053, 19341753, 32406909]; AS3MT [PMID 28537708, 32406909]; CTSL [PMID 23968587, 32406909]; GSTO1 [PMID 16930657, 32406909]; PNP [PMID 12928150, 19248796, 32406909]; SLCO1B1 [PMID 16479312, 32406909].
RPS19BP1 is affected by aflatoxin B1 [PMID 27153756]; aristolochic acid A [PMID 33212167]; arsenite(3-) [PMID 32406909]; bisphenol A [PMID 29718440]; cyclosporin A [PMID 20106945]; doxorubicin [PMID 29803840]; hydralazine [PMID 17183730]; ribonucleotide; urethane [PMID 28818685]; valproic acid [PMID 17183730, 29154799].
RPS19BP1 is in a complex with G3BP1.